Mir483 (MGI:MGI:3619420)
Organism: Mus musculus
Type: Gene Ontology causal activity model

Annotated activities:
- Mir483 acts causally upstream of or within response to oxygen levels [PMID 18723672]
- Mir483 acts causally upstream of or within ossification [PMID 25751060]